MNXR151497: deoxyribose-phosphate aldolase

Reaction: D-glyceraldehyde 3-phosphate (MNXM1372045) + propanal (MNXM821) = 2-Methyl-2-deoxypentose 5-phosphate (MNXM163657)
Not balanced or not checked.
EC numbers: 4.1.2.4 (deoxyribose-phosphate aldolase)

The same reaction in each source database:
- SABIO-RK 12071: D-Glyceraldehyde 3-phosphate + Propanal = 2-Methyl-2-deoxypentose 5-phosphate
